Notch signaling pathway
Anopheles gambiae pathway, WikiPathways WP1232
This pathway was inferred from Homo sapiens pathway WP268(r29891)] with a 80% conversion rate.
Classified as: Notch signaling pathway

The Notch signaling pathway is an evolutionarily conserved, intercellular signaling mechanism essential for proper embryonic development in all metazoan organisms in the Animal kingdom. The Notch proteins (Notch1-Notch4 in vertebrates) are single-pass receptors that are activated by the Delta (or Delta-like) and Jagged/Serrate families of membrane-bound ligands. They are transported to the plasma membrane as cleaved, but otherwise intact polypeptides.

How the pathway is wired (the order is not curated; it follows the arrows of the diagram):
1. (MAML1, CREBBP (nej), GCN5L2, MAML3, PCAF (Gcn5)) leads to (RBPSUHL, AgaP_AGAP008935 (Su(H)))
2. (RBPSUHL, AgaP_AGAP008935 (Su(H))) -- SKIP (LOC1280991)
3. (DVL3 (dsh), DVL2 (dsh), DVL1 (dsh)) inhibits (NOTCH3, NOTCH2, NOTCH4 (crb), NOTCH1)
4. (NOTCH3, NOTCH2, NOTCH4 (crb), NOTCH1) leads to (DTX3 (dx), DTX2 (dx), DTX3L (dx), DTX1 (dx), DTX4 (dx))
5. (NOTCH3, NOTCH2, NOTCH4 (crb), NOTCH1) leads to NICD + MAPK signaling pathway
6. NICD leads to DNA
7. DNA leads to (HES5, HES1)
8. DNA leads to PTCRA
9. (NUMB, NUMBL) inhibits (NOTCH3, NOTCH2, NOTCH4 (crb), NOTCH1)
10. (DLL3, DLL1 (Delta), DLL4 (Delta)) leads to (NOTCH3, NOTCH2, NOTCH4 (crb), NOTCH1) (promoted by (LFNG (LOC1277047), RFNG (LOC1277047), MFNG (LOC1277047)))
11. (PSEN2 (Psn), APH1B (aph-1), TNF, APH1A (aph-1), NCSTN (Nct), PSEN1 (Psn)) leads to (NOTCH3, NOTCH2, NOTCH4 (crb), NOTCH1)
12. (JAG2 (Ser), JAG1 (Ser)) inhibits (NOTCH3, NOTCH2, NOTCH4 (crb), NOTCH1)
13. ADAM17 (Tace) leads to (NOTCH3, NOTCH2, NOTCH4 (crb), NOTCH1)
14. MAPK signaling pathway leads to gene expression (dashed line)

Also drawn, without a connecting line: (HDAC1, NCOR2, AgaP_AGAP001283 (LOC1281896), CTBP1, CTBP2, HDAC2 (HDAC1))

Members (20): Psn, aph-1, dsh, dx, Ser, HDAC1, numb, LOC1277047, nej, Gcn5, N, Tace, Delta, Su(H), NUMBL, Nct, crb, LOC1281896, CtBP, LOC1280991

Diagram labels: Notch Intracellular Domain; g-secretase complex; co-repressor complex; Ras/Map
References:
- Weinmaster G (1997) The ins and outs of notch signaling. Mol Cell Neurosci. PMID 9245493